Pathway figure: Wnt signaling on osteoblast and osteoclast differentiation
Paper: Role of Wnt Signaling in Bone Remodeling and Repair. Paul S. Issack, et al. HSS J. 2008 Feb;4(1):66-70. PMC2504275, F4
Candidate Homo sapiens genes, from OCR of the figure and alias matching: WNT9B, WNT10A, WNT5B, WNT4, WNT2, WNT7A, WNT16, CTNNB1, WNT2B, WNT9A, WNT7B, WNT1, WNT3, WNT5A, WNT11, WNT6, WNT8B, WNT10B, WNT3A, WNT8A

Caption: Effects of Wnt signaling on osteoblast and osteoclast differentiation. Wnt-regulated bone formation and remodeling result from an enhancement of mesenchymal precursor cell differentiation into osteoblasts. Wnt signaling blocks the alternative chondrocyte differentiation pathway. Differentiating osteoblasts synthesize and secrete osteoprotegerin in response to Wnt signaling; osteoprotegerin blocks osteoclast differentiation. Thus, Wnt signals increase bone formation by enhancing osteoblast-mediated bone formation and inhibiting osteoclast-mediated bone resorption and chondrocyte differentiation
